Protein: MAF1 (MAF1 negative regulator of RNA polymerase III)
Species: Homo sapiens
Database: PhosphoSitePlus regulatory sites
Protein type: Transcription regulation
UniProt: Q9H063

Modified sites with a known effect (5):
- K35 sumoylation: RIESYSCkMAGDDKH | domain Maf1 | function: molecular association, regulation | process: cell growth, inhibited; transcription, inhibited | protein binding: POLR3A (induced) | PMID 23673667
- S60 phosphorylation: PHVLEALsPPQTSGL | domain Maf1 | function: activity, inhibited | process: transcription, induced | PMID 20233713; 20516213
- T64 phosphorylation: EALSPPQtSGLSPSR | domain Maf1 | process: transcription, induced | PMID 20233713
- S68 phosphorylation: PPQTSGLsPSRLSKS | domain Maf1 | function: activity, inhibited | process: transcription, induced | PMID 20233713; 20516213
- S75 phosphorylation: SPSRLSKsQGGEEEG | domain Maf1 | function: protein degradation; ubiquitination; activity, inhibited | process: transcription, induced; transcription, altered | note: regulates sensitivity of cells for doxorubicin | PMID 20233713; 20516213; 20543138; 31645432
